Kluyveromyces_marxianus-GEM: Folate biosynthesis
Organism: Kluyveromyces marxianus
14 reactions and 7 genes.

- GTP + H2O → formamidopyrimidine nucleoside triphosphate + H+ in the cytoplasm. GTP 8,9-hydrolase (EC 3.5.4.16), encoded by FOL2 [KLMA_10488]. KEGG R00428.
- formamidopyrimidine nucleoside triphosphate + H2O → 2,5-diaminopyrimidine nucleoside triphosphate + formate + H+ in the cytoplasm. formamidopyrimidine nucleoside triphosphate amidohydrolase (EC 3.5.4.16), encoded by FOL2 [KLMA_10488]. KEGG R05046.
- 2,5-diaminopyrimidine nucleoside triphosphate → 2,5-diamino-6-(5-triphosphoryl-3,4-trihydroxy-2-oxopentyl)-amino-4-oxopyrimidine in the cytoplasm. 2,5-Diaminopyrimidine nucleoside triphosphate mutase (EC 3.5.4.16), encoded by FOL2 [KLMA_10488]. KEGG R05048.
- 2,5-diamino-6-(5-triphosphoryl-3,4-trihydroxy-2-oxopentyl)-amino-4-oxopyrimidine → 7,8-dihydroneopterin 3-triphosphate + H2O in the cytoplasm. 2-Amino-4-hydroxy-6-(erythro-1,2,3-trihydroxypropyl) dihydropteridine triphosphate hydrolase (EC 3.5.4.16), encoded by FOL2 [KLMA_10488]. KEGG R04639.
- 7,8-dihydroneopterin 3-triphosphate + 3 H2O → 7,8-dihydroneopterin + 2 H+ + 3 phosphate in the cytoplasm. 2-Amino-4-hydroxy-6-(erythro-1,2,3-trihydroxypropyl) dihydropteridine triphosphate phosphohydrolase (alkaline optimum) (EC 3.1.3.1), encoded by PHO8 [KLMA_70377]. KEGG R04620.
- 7,8-dihydroneopterin → 2-amino-6-(hydroxymethyl)-7,8-dihydropteridin-4-ol + glycolaldehyde in the cytoplasm. 2-amino-4-hydroxy-6-(D-erythro-1,2,3-trihydroxypropyl)-7,8-dihydropteridine glycolaldehyde-lyase (EC 4.1.2.25), encoded by FOL1 [KLMA_10126]. KEGG R03504.
- 2-amino-6-(hydroxymethyl)-7,8-dihydropteridin-4-ol + 4-aminobenzoate → 7,8-dihydropteroate + H2O in the cytoplasm. 2-amino-4-hydroxy-6-hydroxymethyl-7,8-dihydropteridine:4-aminobenzoate 2-amino-4-hydroxydihydropteridine-6-methenyltransferase (EC 2.5.1.15), encoded by FOL1 [KLMA_10126]. KEGG R03066.
- 7,8-dihydropteroate + ATP + L-glutamate → ADP + dihydrofolic acid + H+ + phosphate in the cytoplasm. 7,8-dihydropteroate:L-glutamate ligase (ADP-forming) (EC 6.3.2.12, 6.3.2.17), encoded by FOL3 [KLMA_30111] or MET7 [KLMA_20202]. KEGG R02237.
- 2-amino-6-(hydroxymethyl)-7,8-dihydropteridin-4-ol + ATP → (2-amino-4-hydroxy-7,8-dihydropteridin-6-yl)methyl trihydrogen diphosphate + AMP + H+ in the cytoplasm. ATP:2-amino-4-hydroxy-6-hydroxymethyl-7,8-dihydropteridine 6'-pyrophosphotransferase (EC 2.7.6.3), encoded by FOL1 [KLMA_10126]. KEGG R03503.
- (2-amino-4-hydroxy-7,8-dihydropteridin-6-yl)methyl trihydrogen diphosphate + 4-aminobenzoate → 7,8-dihydropteroate + diphosphate in the cytoplasm. 2-amino-4-hydroxy-6-hydroxymethyl-7,8-dihydropteridine-diphosphate:4-aminobenzoate 2-amino-4-hydroxydihydropteridine-6-methenyltransferase (EC 2.5.1.15), encoded by FOL1 [KLMA_10126]. KEGG R03067.
- chorismate + L-glutamine → 4-amino-4-deoxychorismate + H+ + L-glutamate in the cytoplasm. chorismate:L-glutamine aminotransferase (EC 2.6.1.85), encoded by ABZ1 [KLMA_70193]. KEGG R01716.
- 4-amino-4-deoxychorismate → 4-aminobenzoate + pyruvate in the cytoplasm. 4-amino-4-deoxychorismate pyruvate-lyase (EC 4.1.3.38), encoded by ABZ2 [KLMA_10481]. KEGG R05553.
- ATP + L-glutamate + THF ⇌ 5,6,7,8-tetrahydrofolyl-L-glutamic acid + ADP + phosphate in the cytoplasm. Tetrahydrofolate:L-glutamate gamma-ligase (ADP-forming) (EC 6.3.2.17), encoded by FOL3 [KLMA_30111] or MET7 [KLMA_20202]. KEGG R00942.
- ATP + L-glutamate + THF ⇌ ADP + phosphate + tetrahydrofolyl-[Glu](n) in the cytoplasm. ATP[c]+L-glutamate[c]+THF[c]<=>ADP[c]+phosphate[c]+tetrahydrofolyl-[Glu](n)[c], encoded by FOL3 [KLMA_30111] or MET7 [KLMA_20202]. KEGG R04241.

Genes: FOL2, FOL3, MET7, ABZ1, FOL1, PHO8, ABZ2